beta-Ionone (cpd09060) in ModelSEED biochemistry

formula C13H20O, charge 0, mass 192.0; SMILES CC(=O)/C=C/C1=C(C)CCCC1(C)C; InChIKey PSQYTAPXSHCGMF-BQYQJAHWSA-N

Synonyms: (3E)-4-(2,6,6-trimethylcyclohex-1-en-1-yl)but-3-en-2-one; (E)-beta-Ionone; 9-apo-beta-caroten-9-one; beta-E-Ionone; beta-Ionon; trans-beta-Ionone

KEGG C12287; MetaCyc CPD-7204; ChEBI 32325

Formed in:
- O2 + beta-Carotene => beta-Ionone + beta-apo-10'-carotenal (rxn21095, EC 1.13.11.71, 1.14.99.-)
- 2 O2 + beta-Carotene => 2 beta-Ionone + 4,9-dimethyldodeca-2,4,6,8,10-pentaene-1,12-dial (rxn24496, EC 1.14.99.-)
- O2 + all-trans-8'-Apo-beta-carotenal => beta-Ionone + (2E,4E,6E,8E,10E,12E)-2,6,11-trimethyltetradeca-2,4,6,8,10,12-hexaenedial (rxn24505, EC 1.14.99.-)
- O2 + 9-cis-beta-carotene => beta-Ionone + 9-cis-10'-apo-beta-carotenal (rxn37740, EC 1.13.11.-, 1.13.11.68)
- O2 + beta-apo-10'-carotenal => beta-Ionone + 4,9-dimethyldodeca-2,4,6,8,10-pentaene-1,12-dial (rxn43144)